LFY regulon (part 3 of 4)
Arabidopsis thaliana, AGRIS AtRegNet

Regulator gene: AT5G61850, floral meristem identity control protein LEAFY (LFY)

- AT3G51636: direct
- AT3G51640, stress response NST1-like protein: direct
- AT3G51720, WEB family protein (DUF827): direct
- AT3G51940, oxidoreductase/transition metal ion-binding protein: direct
- AT3G51950, Zinc finger (CCCH-type) family protein / RNA recognition motif (RRM)-containing protein: direct
- BZIP24 (AT3G51960), basic leucine zipper 24: direct
- AT3G52220, leukocyte immunoglobulin-like receptor family A protein: direct
- AT3G52230, uncharacterized protein: direct
- AT3G52240, transcriptional regulator ATRX: direct
- AT3G52460, hydroxyproline-rich glycoprotein family protein: direct
- AT3G52870, IQ calmodulin-binding motif family protein: direct
- MDAR1 (AT3G52880), monodehydroascorbate reductase 1: direct
- CP29 (AT3G53460), chloroplast RNA-binding protein 29: direct
- AT3G53470, 2,3-bisphosphoglycerate-independent phosphoglycerate mutase: direct
- ABCG37 (AT3G53480), pleiotropic drug resistance 9: direct
- AT3G53680, Acyl-CoA N-acyltransferase with RING/FYVE/PHD-type zinc finger domain-containing protein: direct
- AT3G53690, RING/U-box superfamily protein: direct
- MEE40 (AT3G53700), Pentatricopeptide repeat (PPR) superfamily protein: direct
- AGD6 (AT3G53710), ARF-GAP domain 6: direct
- SIGC (AT3G53920), RNApolymerase sigma-subunit C: direct
- AT3G53930, Protein kinase superfamily protein: direct
- AT3G53940, Mitochondrial substrate carrier family protein: direct
- AT3G53950, glyoxal oxidase-related protein: direct
- AT3G53980, Bifunctional inhibitor/lipid-transfer protein/seed storage 2S albumin superfamily protein: direct
- AT3G53990, Adenine nucleotide alpha hydrolases-like superfamily protein: direct
- WRI1 (AT3G54320), Integrase-type DNA-binding superfamily protein: direct
- AT3G54730, transcription repressor: direct
- AT3G54740, zein-binding protein (Protein of unknown function, DUF593): direct
- ZR3 (AT3G54826), Zim17-type zinc finger protein: direct
- AT3G54830, Transmembrane amino acid transporter family protein: direct
- AT3G54880, zinc finger protein: direct
- LHCA1 (AT3G54890), chlorophyll a-b binding protein 6: direct
- AT3G55060, CAP-gly domain linker: direct
- AT3G55070, LisH/CRA/RING-U-box domains-containing protein: direct
- AT3G55240, Plant protein 1589 of unknown function: direct
- PDE329 (AT3G55250), calcium homeostasis regulator: direct
- RPL23AB (AT3G55280), ribosomal protein L23AB: direct
- AT3G55290, NAD(P)-binding Rossmann-fold superfamily protein: direct
- TPI (AT3G55440), triosephosphate isomerase: direct
- PBL1 (AT3G55450), PBS1-like 1: direct
- AGF2 (AT3G55560), AT-hook protein of GA feedback 2: direct
- AT3G55566, uncharacterized protein: direct
- P5CS2 (AT3G55610), delta 1-pyrroline-5-carboxylate synthase 2: direct
- eIF6A (AT3G55620), Translation initiation factor IF6: direct
- SZF1 (AT3G55980), salt-inducible zinc finger 1: direct
- AT3G56120, S-adenosyl-L-methionine-dependent methyltransferases superfamily protein: direct
- AT3G56130, biotin/lipoyl attachment domain-containing protein: direct
- AT3G56140, DUF399 family protein, putative (DUF399 and DUF3411): direct
- SIP2;1 (AT3G56950), small and basic intrinsic protein 2;1: direct
- PIP5K4 (AT3G56960), phosphatidyl inositol monophosphate 5 kinase 4: direct
- AT3G57000, nucleolar essential protein-like protein: direct
- AT3G57010, Calcium-dependent phosphotriesterase superfamily protein: direct
- AT3G57020, Calcium-dependent phosphotriesterase superfamily protein: direct
- ARR9 (AT3G57040), response regulator 9: direct
- CBL (AT3G57050), cystathionine beta-lyase: direct
- AT3G57060, binding protein: direct
- BOP1 (AT3G57130), Ankyrin repeat family protein / BTB/POZ domain-containing protein: direct
- AGK2 (AT3G57550), guanylate kinase: direct
- AT3G57790, Pectin lyase-like superfamily protein: direct
- AT3G57800, basic helix-loop-helix (bHLH) DNA-binding superfamily protein: direct
- AT3G57810, Cysteine proteinases superfamily protein: direct
- SCE1 (AT3G57870), sumo conjugation enzyme 1: direct
- AT3G57880, Calcium-dependent lipid-binding (CaLB domain) plant phosphoribosyltransferase family protein: direct
- GIS (AT3G58070), C2H2 and C2HC zinc fingers superfamily protein: direct
- AT3G58670, 2-aminoethanethiol dioxygenase, putative (DUF1637): direct
- AT3G58676: direct
- MBF1B (AT3G58680), multiprotein bridging factor 1B: direct
- WRKY69 (AT3G58710), WRKY DNA-binding protein 69: direct
- AT3G58720, RING/U-box superfamily protein: direct
- AT3G58730, vacuolar ATP synthase subunit D (VATD) / V-ATPase D subunit / vacuolar proton pump D subunit (VATPD): direct
- GCN2 (AT3G59410), protein kinase family protein: direct
- AT3G59415, tRNA-Thr: direct
- CR4 (AT3G59420), crinkly4: direct
- AT3G59430, uncharacterized protein: direct
- AT3G59470, Far-red impaired responsive (FAR1) family protein: direct
- AT3G59480, pfkB-like carbohydrate kinase family protein: direct
- AT3G59680, Serine/Threonine-kinase: direct
- IQD13 (AT3G59690), IQ-domain 13: direct
- AT3G60380, cotton fiber protein: direct
- HAT3 (AT3G60390), homeobox-leucine zipper protein 3: direct
- AT3G60520, zinc ion-binding protein: direct
- GATA4 (AT3G60530), GATA transcription factor 4: direct
- CDS5 (AT3G60620), cytidinediphosphate diacylglycerol synthase 5: direct
- HAM2 (AT3G60630), histone acetyltransferase of the MYST family 2: direct
- AT3G60660, spindle/kinetochore-associated-like protein: direct
- AT3G60670, PLATZ transcription factor family protein: direct
- AT3G60897: direct
- FLA10 (AT3G60900), FASCICLIN-like arabinogalactan-protein 10: direct
- HDG1 (AT3G61150), homeodomain GLABROUS 1: direct
- AT3G61160, Protein kinase superfamily protein: direct
- AT3G61240, DEA(D/H)-box RNA helicase family protein: direct
- CRF6 (AT3G61630), cytokinin response factor 6: direct
- AGP20 (AT3G61640), arabinogalactan protein 20: direct
- AT3G61750, Cytochrome b561/ferric reductase transmembrane with DOMON related domain-containing protein: direct
- AT3G61755, tRNA-Ala: direct
- LCD (AT3G62130), Pyridoxal phosphate (PLP)-dependent transferases superfamily protein: direct
- AT3G62140, NEFA-interacting nuclear protein: direct
- ABCB21 (AT3G62150), P-glycoprotein 21: direct
- AT3G62528, uncharacterized protein: direct
- AT3G62820, Plant invertase/pectin methylesterase inhibitor superfamily protein: direct
- AUD1 (AT3G62830), NAD(P)-binding Rossmann-fold superfamily protein: direct
- TIR1 (AT3G62980), F-box/RNI-like superfamily protein: direct
- AT3G62988: direct
- AT3G63006, tRNA-Ala: direct
- GID1B (AT3G63010), alpha/beta-Hydrolases superfamily protein: direct
- TKL (AT3G63180), TIC-like protein: direct
- RRF (AT3G63190), ribosome recycling factor, chloroplast precursor: direct
- AT3G63233: direct
- AT3G63240, DNAse I-like superfamily protein: direct
- AT3G63450, RNA-binding (RRM/RBD/RNP motifs) family protein: direct
- AT3G63460, transducin family protein / WD-40 repeat family protein: direct
- CCD1 (AT3G63520), carotenoid cleavage dioxygenase 1: direct
- BB (AT3G63530), RING/U-box superfamily protein: direct
- AT3G63540, thylakoid lumenal protein (Mog1/PsbP/DUF1795-like photosystem II reaction center PsbP family protein): direct
- AT3G66652, fip1 motif-containing protein: direct
- AT3G66654, Cyclophilin-like peptidyl-prolyl cis-trans isomerase family protein: direct
- EDA34 (AT4G00140), Calcium-binding EF-hand family protein: direct
- HAM3 (AT4G00150), GRAS family transcription factor: direct
- AT4G00165, Bifunctional inhibitor/lipid-transfer protein/seed storage 2S albumin superfamily protein: direct
- AT4G00170, Plant VAMP (vesicle-associated membrane protein) family protein: direct
- AT4G00300, receptor-like kinase: direct
- AT4G00305, RING/U-box superfamily protein: direct
- EDA8 (AT4G00310), Putative membrane lipoprotein: direct
- ANTR2 (AT4G00370), Major facilitator superfamily protein: direct
- FDM2 (AT4G00380), XH/XS domain-containing protein: direct
- PIP1;4 (AT4G00430), plasma membrane intrinsic protein 1;4: direct
- NAD-ME2 (AT4G00570), NAD-dependent malic enzyme 2: direct
- AT4G00580, COP1-interacting protein-like protein: direct
- ULP1B (AT4G00690), UB-like protease 1B: direct
- AT4G00695, Spc97/Spc98 family of spindle pole body (SBP) component: direct
- AT4G00700, C2 calcium/lipid-binding plant phosphoribosyltransferase family protein: direct
- TROL (AT4G01050), thylakoid rhodanese-like protein: direct
- CPL3 (AT4G01060), CAPRICE-like MYB3: direct
- AT4G01090, hypothetical protein (DUF3133): direct
- ADNT1 (AT4G01100), adenine nucleotide transporter 1: direct
- GBF2 (AT4G01120), G-box binding factor 2: direct
- AT4G01130, GDSL-like Lipase/Acylhydrolase superfamily protein: direct
- AT4G01330, Protein kinase superfamily protein: direct
- AT4G01335, TATA box-binding protein associated factor RNA polymerase I subunit B-like protein: direct
- AT4G01460, basic helix-loop-helix (bHLH) DNA-binding superfamily protein: direct
- PPa5 (AT4G01480), pyrophosphorylase 5: direct
- NGA4 (AT4G01500), AP2/B3-like transcriptional factor family protein: direct
- RBP-DR1 (AT4G03110), RNA-binding protein-defense related 1: direct
- AT4G03113, uncharacterized protein: direct
- AT4G03115, Mitochondrial substrate carrier family protein: direct
- PETC (AT4G03280), photosynthetic electron transfer C: direct
- AT4G03285, tRNA-Thr: direct
- DFL2 (AT4G03400), Auxin-responsive GH3 family protein: direct
- AT4G03410, Peroxisomal membrane 22 kDa (Mpv17/PMP22) family protein: direct
- AT4G03420, hypothetical protein (DUF789): direct
- AT4G03450, Ankyrin repeat family protein: direct
- GSL05 (AT4G03550), glucan synthase-like 5: direct
- TPC1 (AT4G03560), two-pore channel 1: direct
- AT4G05040, ankyrin repeat family protein: direct
- AT4G05095, non-LTR retrolelement reverse transcriptase: direct
- MYB74 (AT4G05100), myb domain protein 74: direct
- AT4G08860, pseudo: direct
- ARGAH2 (AT4G08870), Arginase/deacetylase superfamily protein: direct
- AT4G08871, pseudo: direct
- AT4G09530, SAUR-like auxin-responsive protein family: direct
- AT4G10740, F-box and associated interaction domains-containing protein: direct
- AT4G10750, Phosphoenolpyruvate carboxylase family protein: direct
- MTA (AT4G10760), mRNAadenosine methylase: direct
- BTI2 (AT4G11220), VIRB2-interacting protein 2: direct
- AT4G11230, Riboflavin synthase-like superfamily protein: direct
- AT4G11320, Papain family cysteine protease: direct
- MPK5 (AT4G11330), MAP kinase 5: direct
- RHA1B (AT4G11360), RING-H2 finger A1B: direct
- RHA1A (AT4G11370), RING-H2 finger A1A: direct
- AT4G11405, tRNA-Thr: direct
- AT4G11410, NAD(P)-binding Rossmann-fold superfamily protein: direct
- PGRL1B (AT4G11960), PGR5-like B: direct
- AT4G11970, YTH family protein: direct
- AT4G12090, Cornichon family protein: direct
- AT4G12700, calcium ion-binding protein: direct
- AT4G12710, ARM repeat superfamily protein: direct
- AT4G12790, P-loop containing nucleoside triphosphate hydrolases superfamily protein: direct
- PSAL (AT4G12800), photosystem I subunit l: direct
- AT4G12810, F-box family protein: direct
- STOMAGEN (AT4G12970), stomagen: direct
- AT4G13400, 2-oxoglutarate (2OG) and Fe(II)-dependent oxygenase superfamily protein: direct
- ATCSLA15 (AT4G13410), Nucleotide-diphospho-sugar transferases superfamily protein: direct
- HAK5 (AT4G13420), high affinity K+ transporter 5: direct
- AT4G13600, Carbohydrate-binding X8 domain superfamily protein: direct
- MEE57 (AT4G13610), DNA (cytosine-5-)-methyltransferase family protein: direct
- AT4G13800, magnesium transporter NIPA (DUF803): direct
- AT4G14230, CBS domain protein with a domain protein (DUF21): direct
- AT4G14240, CBS domain protein with a domain protein (DUF21): direct
- AT4G14390, Ankyrin repeat family protein: direct
- NF-YB3 (AT4G14540), nuclear factor Y, subunit B3: direct
- emb2739 (AT4G14590), embryo defective 2739: direct
- AT4G14600, Target SNARE coiled-coil domain protein: direct
- AT4G14740, auxin canalization protein (DUF828): direct
- AT4G14930, Survival protein SurE-like phosphatase/nucleotidase: direct
- AO1 (AT4G14940), amine oxidase 1: direct
- KMS1 (AT4G14950), SNARE associated Golgi protein family: direct
- AT4G15160, Bifunctional inhibitor/lipid-transfer protein/seed storage 2S albumin superfamily protein: direct
- BBX30 (AT4G15248), B-box type zinc finger family protein: direct
- PUX5 (AT4G15410), serine/threonine protein phosphatase 2A 55 kDa regulatory subunit B prime gamma: direct
- ATB' GAMMA (AT4G15415), Protein phosphatase 2A regulatory B subunit family protein: direct
- AT4G15420, Ubiquitin fusion degradation UFD1 family protein: direct
- AT4G15430, ERD (early-responsive to dehydration stress) family protein: direct
- HPL1 (AT4G15440), hydroperoxide lyase 1: direct
- AT4G15450, Senescence/dehydration-associated protein-like protein: direct
- UMAMIT38 (AT4G15540), EamA-like transporter family: direct
- AT4G15620, Uncharacterized protein family (UPF0497): direct
- AT4G15630, Uncharacterized protein family (UPF0497): direct
- AT4G15830, ARM repeat superfamily protein: direct
- AT4G15840, BTB/POZ domain-containing protein: direct
- AT4G15955, alpha/beta-Hydrolases superfamily protein: direct
- AT4G15960, alpha/beta-Hydrolases superfamily protein: direct
- AT4G15970, Nucleotide-diphospho-sugar transferase family protein: direct
- ARA1 (AT4G16130), arabinose kinase: direct
- AT4G16140, proline-rich family protein: direct
- FCA (AT4G16280), flowering time control protein FCA: direct
- SPH1 (AT4G16295), S-protein homologue 1: direct
- OPT3 (AT4G16370), oligopeptide transporter: direct
- AT4G16380, Heavy metal transport/detoxification superfamily protein: direct
- SVR7 (AT4G16390), pentatricopeptide (PPR) repeat-containing protein: direct
- AT4G16490, ARM repeat superfamily protein: direct
- PGSIP8 (AT4G16600), Nucleotide-diphospho-sugar transferases superfamily protein: direct
- AT4G16830, Hyaluronan / mRNA binding family: direct
- AT4G17070, peptidyl-prolyl cis-trans isomerase: direct
- AT4G17080, Histone H3 K4-specific methyltransferase SET7/9 family protein: direct
- CT-BMY (AT4G17090), chloroplast beta-amylase: direct
- AT4G17098, ncRNA: direct
- G2484-1 (AT4G17330), G2484-1 protein: direct
- TIP2;2 (AT4G17340), tonoplast intrinsic protein 2;2: direct
- AT4G17390, Ribosomal protein L23/L15e family protein: direct
- AT4G17950, AT hook motif DNA-binding family protein: direct
- AT4G17960, phospholipid hydroperoxide glutathione peroxidase: direct
- AT4G18282: direct
- AT4G18540, uncharacterized protein: direct
- DSEL (AT4G18550), alpha/beta-Hydrolases superfamily protein: direct
- AT4G18815, tRNA-Gly: direct
- AT4G18820, AAA-type ATPase family protein: direct
- CMT2 (AT4G19020), chromomethylase 2: direct
- NLM1 (AT4G19030), NOD26-like major intrinsic protein 1: direct
- NCED4 (AT4G19170), nine-cis-epoxycarotenoid dioxygenase 4: direct
- AT4G19180, GDA1/CD39 nucleoside phosphatase family protein: direct
- AT4G19520, disease resistance protein (TIR-NBS-LRR class) family: direct
- AT4G20040, Pectin lyase-like superfamily protein: direct
- QRT3 (AT4G20050), Pectin lyase-like superfamily protein: direct
- GALS3 (AT4G20170), glycosyltransferase family protein (DUF23): direct
- AT4G20180, pseudo: direct
- EMB3131 (AT4G20740), Pentatricopeptide repeat (PPR-like) superfamily protein: direct
- AT4G20810, transcription initiation factor IIE (TFIIE) alpha subunit family protein / general transcription factor TFIIE family protein: direct
- DOF4.4 (AT4G21050), Dof-type zinc finger domain-containing protein: direct
- AT4G21060, Galactosyltransferase family protein: direct
- DYT1 (AT4G21330), basic helix-loop-helix (bHLH) DNA-binding superfamily protein: direct
- B70 (AT4G21340), basic helix-loop-helix (bHLH) DNA-binding superfamily protein: direct
- MYB102 (AT4G21440), MYB-like 102: direct
- AT4G21445, receptor-interacting protein: direct
- AT4G21570, organic solute transporter ostalpha protein (DUF300): direct
- AT4G21580, oxidoreductase, zinc-binding dehydrogenase family protein: direct
- AT4G21902, uncharacterized protein: direct
- AT4G21903, MATE efflux family protein: direct
- AT4G21910, MATE efflux family protein: direct
- AT4G21930, senescence regulator (Protein of unknown function, DUF584): direct
- CPK15 (AT4G21940), calcium-dependent protein kinase 15: direct
- PRXR1 (AT4G21960), Peroxidase superfamily protein: direct
- AT4G22000, tyrosine sulfotransferase-like protein: direct
- sks4 (AT4G22010), SKU5 similar 4: direct
- AT4G22030, F-box protein with a domain protein: direct
- AT4G22190, serine/arginine repetitive matrix-like protein: direct
- KT2/3 (AT4G22200), potassium transport 2/3: direct
- ORP2A (AT4G22540), OSBP(oxysterol binding protein)-related protein 2A: direct
- AT4G22770, AT hook motif DNA-binding family protein: direct
- AT4G22785, pseudo: direct
- AT4G22850, SNARE associated Golgi protein family: direct
- AT4G22860, Cell cycle regulated microtubule associated protein: direct
- AT4G22980, molybdenum cofactor sulfurase-like protein: direct
- AT4G22990, Major Facilitator Superfamily with SPX (SYG1/Pho81/XPR1) domain-containing protein: direct
- CRK13 (AT4G23210), cysteine-rich RLK (RECEPTOR-like protein kinase) 13: direct
- CRK14 (AT4G23220), cysteine-rich RECEPTOR-like kinase: direct
- EMB1290 (AT4G23250), cysteine-rich receptor-like protein kinase 17: direct
- AT4G23515, Toll-Interleukin-Resistance (TIR) domain family protein: direct
- AT4G23530, ROH1, putative (DUF793): direct
- AT4G23620, Ribosomal protein L25/Gln-tRNA synthetase, anti-codon-binding domain-containing protein: direct
- BTI1 (AT4G23630), VIRB2-interacting protein 1: direct
- CRF2 (AT4G23750), cytokinin response factor 2: direct
- AT4G23760, Cox19-like CHCH family protein: direct
- AT4G23770, uncharacterized protein: direct
- AT4G24026, uncharacterized protein: direct
- AT4G24231, uncharacterized protein: direct
- WRKY7 (AT4G24240), WRKY DNA-binding protein 7: direct
- AT4G24265, homeobox protein: direct
- EMB140 (AT4G24270), EMBRYO DEFECTIVE 140: direct
- AT4G24340, Phosphorylase superfamily protein: direct
- AT4G24780, Pectin lyase-like superfamily protein: direct
- AT4G24790, AAA-type ATPase family protein: direct
- AT4G24973, Plant self-incompatibility protein S1 family: direct
- AT4G24974, Plant self-incompatibility protein S1 family: direct
- AT4G24975, Plant self-incompatibility protein S1 family: direct
- AT4G25160, U-box domain-containing protein kinase family protein: direct
- AT4G25170, Uncharacterized conserved protein (UCP012943): direct
- AT4G25180, RNA polymerase III RPC4: direct
- QWRF7 (AT4G25190), QWRF motif protein (DUF566): direct
- HSP23.6-MITO (AT4G25200), mitochondrion-localized small heat shock protein 23.6: direct
- AT4G25210, DNA-binding storekeeper protein-related transcriptional regulator: direct
- SHB1 (AT4G25350), EXS (ERD1/XPR1/SYG1) family protein: direct
- TBL18 (AT4G25360), TRICHOME BIREFRINGENCE-LIKE 18: direct
- SLK1 (AT4G25520), SEUSS-like 1: direct
- ACYB-2 (AT4G25570), Cytochrome b561/ferric reductase transmembrane protein family: direct
- AT4G25580, CAP160 protein: direct
- DTX35 (AT4G25640), detoxifying efflux carrier 35: direct
- ACD1-LIKE (AT4G25650), ACD1-like protein: direct
- AT4G25835, P-loop containing nucleoside triphosphate hydrolases superfamily protein: direct
- GPP1 (AT4G25840), glycerol-3-phosphatase 1: direct
- ABCB2 (AT4G25960), P-glycoprotein 2: direct
- CIL (AT4G25990), CCT motif family protein: direct
- PEP (AT4G26000), RNA-binding KH domain-containing protein: direct
- ABI1 (AT4G26080), Protein phosphatase 2C family protein: direct
- RPS2 (AT4G26090), NB-ARC domain-containing disease resistance protein: direct
- AT4G26095, ncRNA: direct
- AT4G26550, Got1/Sft2-like vescicle transport protein family: direct
- AT4G27130, Translation initiation factor SUI1 family protein: direct
- SESA1 (AT4G27140), seed storage albumin 1: direct
- HTA2 (AT4G27230), histone H2A 2: direct
- AT4G27240, zinc finger (C2H2 type) family protein: direct
- BBX28 (AT4G27310), B-box type zinc finger family protein: direct
- PHOS34 (AT4G27320), Adenine nucleotide alpha hydrolases-like superfamily protein: direct
- AT4G27400, Late embryogenesis abundant (LEA) protein-like protein: direct
- RD26 (AT4G27410), NAC (No Apical Meristem) domain transcriptional regulator superfamily protein: direct
- AT4G27415, uncharacterized protein: direct
- CYP709B3 (AT4G27710), cytochrome P450, family 709, subfamily B, polypeptide 3: direct
- AT4G27720, Major facilitator superfamily protein: direct
- OPT6 (AT4G27730), oligopeptide transporter 1: direct
- AT4G27740, Yippee family putative zinc-binding protein: direct
- SLAH2 (AT4G27970), SLAC1 homologue 2: direct
- AT4G28080, Tetratricopeptide repeat (TPR)-like superfamily protein: direct
- AT4G28100, uncharacterized protein: direct
- AT4G28230, uncharacterized protein: direct
- AT4G28240, Wound-responsive family protein: direct
- EXPB3 (AT4G28250), expansin B3: direct
- DMP7 (AT4G28485), transmembrane protein, putative (DUF679 domain membrane protein 7): direct
- HAE (AT4G28490), Leucine-rich receptor-like protein kinase family protein: direct
- AT4G28550, Ypt/Rab-GAP domain of gyp1p superfamily protein: direct
- RIC7 (AT4G28556), PAK-box/P21-Rho-binding family protein: direct
- MRL7 (AT4G28590), polyadenylate-binding protein 2-binding protein: direct
- NPGR2 (AT4G28600), no pollen germination related 2: direct
- ABCB24 (AT4G28620), ABC transporter of the mitochondrion 2: direct
- ABCB23 (AT4G28630), ABC transporter of the mitochondrion 1: direct
- IAA11 (AT4G28640), indole-3-acetic acid inducible 11: direct
- IQD25 (AT4G29150), IQ-domain 25: direct
- DER1 (AT4G29330), DERLIN-1: direct
- AT4G29700, Alkaline-phosphatase-like family protein: direct
- AT4G29710, Alkaline-phosphatase-like family protein: direct
- PAO5 (AT4G29720), polyamine oxidase 5: direct
- PRHA (AT4G29940), pathogenesis related homeodomain protein A: direct
- AT4G29950, Ypt/Rab-GAP domain of gyp1p superfamily protein: direct
- LCR19 (AT4G30074), low-molecular-weight cysteine-rich 19: direct
- CDEF1 (AT4G30140), GDSL-like Lipase/Acylhydrolase superfamily protein: direct
- AT4G30150, Urb2/Npa2 family protein: direct
- HA2 (AT4G30190), H[+]-ATPase 2: direct
- ATR2 (AT4G30210), P450 reductase 2: direct
- RUXF (AT4G30220), small nuclear ribonucleoprotein F: direct
- AT4G30250, P-loop containing nucleoside triphosphate hydrolases superfamily protein: direct
- AT4G30260, Integral membrane Yip1 family protein: direct
- XTH24 (AT4G30270), xyloglucan endotransglucosylase/hydrolase 24: direct
- AT4G30490, AFG1-like ATPase family protein: direct
- AT4G30500, transmembrane protein (DUF788): direct
- AT4G30750, uncharacterized protein: direct
- AT4G30760, Putative endonuclease or glycosyl hydrolase: direct
- FAD6 (AT4G30950), fatty acid desaturase 6: direct
- SIP3 (AT4G30960), SOS3-interacting protein 3: direct
- AT4G31130, keratin-associated protein (DUF1218): direct
- AT4G31136: direct
- AT4G31490, Coatomer, beta subunit: direct
- CYP83B1 (AT4G31500), cytochrome P450, family 83, subfamily B, polypeptide 1: direct
- AT4G31510, major centromere autoantigen B-like protein: direct
- WRKY18 (AT4G31800), WRKY DNA-binding protein 18: direct
- AT4G31875, uncharacterized protein: direct
- MIR156c (AT4G31877), ncRNA: direct
- AT4G32120, Galactosyltransferase family protein: direct
- AT4G32130, ER membrane protein complex subunit-like protein (DUF2012): direct
- AT4G32140, EamA-like transporter family: direct
- AT4G32330, TPX2 (targeting protein for Xklp2) protein family: direct
- AT4G32340, Tetratricopeptide repeat (TPR)-like superfamily protein: direct
- AT4G32342, uncharacterized protein: direct
- AT4G32480, sugar phosphate exchanger, putative (DUF506): direct
- HB-8 (AT4G32880), homeobox-leucine zipper protein ATHB-8: direct
- GLDP1 (AT4G33010), glycine decarboxylase P-protein 1: direct
- ZIP9 (AT4G33020), ZIP metal ion transporter family: direct
- APM1 (AT4G33090), aminopeptidase M1: direct
- AT4G33100, protein phosphatase: direct
- AT4G33150, lysine-ketoglutarate reductase/saccharopine dehydrogenase bifunctional enzyme: direct
- AT4G33160, F-box family protein: direct
- BAK1 (AT4G33430), BRI1-associated receptor kinase: direct
- AT4G33440, Pectin lyase-like superfamily protein: direct
- CER9 (AT4G34100), RING/U-box superfamily protein: direct
- PAB2 (AT4G34110), poly(A) binding protein 2: direct
- AT4G34170, Galactose oxidase/kelch repeat superfamily protein: direct
- ARO1 (AT4G34940), armadillo repeat only 1: direct
- AT4G34950, Major facilitator superfamily protein: direct
- RAC3 (AT4G35020), RAC-like 3: direct
- CAT2 (AT4G35090), cationic amino acid transporter 2: direct
- PIP3 (AT4G35100), plasma membrane intrinsic protein 3: direct
- AT4G35110, phospholipase-like protein (PEARLI 4) family protein: direct
- AT4G35240, DNA-directed RNA polymerase subunit beta, putative (DUF630 and DUF632): direct
- AT4G35690, hypothetical protein (DUF241): direct
- STY17 (AT4G35780), ACT-like protein tyrosine kinase family protein: direct
- RTFL6 (AT4G35783), ROTUNDIFOLIA like 6: direct
- LARP1c (AT4G35890), winged-helix DNA-binding transcription factor family protein: direct
- FD (AT4G35900), Basic-leucine zipper (bZIP) transcription factor family protein: direct
- AT4G36170, uncharacterized protein: direct
- AT4G36180, Leucine-rich receptor-like protein kinase family protein: direct
- AT4G36190, Serine carboxypeptidase S28 family protein: direct
- FAH1 (AT4G36220), ferulic acid 5-hydroxylase 1: direct
- AT4G36230, uncharacterized protein: direct
- AT4G36245, tRNA-Pro: direct
- ALDH3F1 (AT4G36250), aldehyde dehydrogenase 3F1: direct
- STY2 (AT4G36260), Lateral root primordium (LRP) protein-like protein: direct
- AT4G36268: direct
- HAM4 (AT4G36710), GRAS family transcription factor: direct
- APP1 (AT4G36760), aminopeptidase P1: direct
- BEH2 (AT4G36780), BES1/BZR1 homolog 2: direct
- AT4G36850, PQ-loop repeat family protein / transmembrane family protein: direct
- AT4G36860, LIM domain-containing protein: direct
- AT4G36925, uncharacterized protein: direct
- MAPKKK21 (AT4G36950), mitogen-activated protein kinase kinase kinase 21: direct
- AT4G36960, RNA-binding (RRM/RBD/RNP motifs) family protein: direct
- MEE69 (AT4G37140), alpha/beta-Hydrolases superfamily protein: direct
- MES9 (AT4G37150), methyl esterase 9: direct
- sks15 (AT4G37160), SKU5 similar 15: direct
- AT4G37170, Pentatricopeptide repeat (PPR) superfamily protein: direct
- AT4G37175, tRNA-Glu: direct
- AT4G37180, Homeodomain-like superfamily protein: direct
- BT5 (AT4G37610), BTB and TAZ domain protein 5: direct
- AT4G37620, pseudo: direct
- ACA2 (AT4G37640), calcium ATPase 2: direct
- ANT (AT4G37750), Integrase-type DNA-binding superfamily protein: direct
- SQE3 (AT4G37760), squalene epoxidase 3: direct
- ACS8 (AT4G37770), 1-amino-cyclopropane-1-carboxylate synthase 8: direct
- AT4G37810, EPIDERMAL PATTERNING FACTOR-like protein: direct
- AT4G37820, uncharacterized protein: direct
- AT4G38150, Pentatricopeptide repeat (PPR) superfamily protein: direct
- pde191 (AT4G38160), Mitochondrial transcription termination factor family protein: direct
- FRS9 (AT4G38170), FAR1-related sequence 9: direct
- ROC1 (AT4G38740), rotamase CYP 1: direct
- AT4G38750: direct
- AT4G38810, Calcium-binding EF-hand family protein: direct
- AT4G38825, SAUR-like auxin-responsive protein family: direct
- AT4G38900, Basic-leucine zipper (bZIP) transcription factor family protein: direct
- BPC5 (AT4G38910), basic pentacysteine 5: direct
- AT4G39040, RNA-binding CRS1 / YhbY (CRM) domain protein: direct
- AT4G39050, Kinesin motor family protein: direct
- AT4G39160, Homeodomain-like superfamily protein: direct
- AT4G39170, Sec14p-like phosphatidylinositol transfer family protein: direct
- AT4G39270, Leucine-rich repeat protein kinase family protein: direct
- AT4G39280, phenylalanyl-tRNA synthetase, putative / phenylalanine-tRNA ligase: direct
- AT4G39380, TSL-kinase interacting-like protein: direct
- NST-K1 (AT4G39390), nucleotide sugar transporter-KT 1: direct
- BRI1 (AT4G39400), Leucine-rich receptor-like protein kinase family protein: direct
- AT4G39470, Tetratricopeptide repeat (TPR)-like superfamily protein: direct
- CYP96A9 (AT4G39480), cytochrome P450, family 96, subfamily A, polypeptide 9: direct
- CYP96A10 (AT4G39490), cytochrome P450, family 96, subfamily A, polypeptide 10: direct
- AT4G39720, VQ motif-containing protein: direct
- PLAT1 (AT4G39730), Lipase/lipooxygenase, PLAT/LH2 family protein: direct
- HCC2 (AT4G39740), Thioredoxin superfamily protein: direct
- AT4G40030, Histone superfamily protein: direct
- AT4G40040, Histone superfamily protein: direct
- AT4G40050, signal transducer, putative (DUF3550/UPF0682): direct
- AT5G01010, retinal-binding protein: direct
- AT5G01015, uncharacterized protein: direct
- AT5G01030, enolase, putative (DUF3527): direct
- LAC8 (AT5G01040), laccase 8: direct
- AT5G01090, Concanavalin A-like lectin family protein: direct
- FRB1 (AT5G01100), O-fucosyltransferase family protein: direct
- AT5G01110, Tetratricopeptide repeat (TPR)-like superfamily protein: direct
- RUS5 (AT5G01510), root UVB sensitive protein (Protein of unknown function, DUF647): direct
- AIRP2 (AT5G01520), RING/U-box superfamily protein: direct
- LHCB4.1 (AT5G01530), light harvesting complex photosystem II: direct
- LECRKA4.1 (AT5G01540), lectin receptor kinase a4.1: direct
- SCAR4 (AT5G01730), SCAR family protein 4: direct
- AT5G01734: direct
- OFP1 (AT5G01840), ovate family protein 1: direct
- AT5G01950, Leucine-rich repeat protein kinase family protein: direct
- AT5G01960, RING/U-box superfamily protein: direct
- PRA1.A1 (AT5G02040), prenylated RAB acceptor 1.A1: direct
- AT5G02050, Mitochondrial glycoprotein family protein: direct
- NDP1 (AT5G02130), Tetratricopeptide repeat (TPR)-like superfamily protein: direct
- AT5G02140, Pathogenesis-related thaumatin superfamily protein: direct
- AT5G02160, uncharacterized protein: direct
- AT5G02330, Cysteine/Histidine-rich C1 domain family protein: direct
- AT5G02340, Cysteine/Histidine-rich C1 domain family protein: direct
- ALG10 (AT5G02410), DIE2/ALG10 family: direct
- AT5G02420, cyclin-dependent kinase inhibitor SMR3-like protein: direct
- AT5G02430, Transducin/WD40 repeat-like superfamily protein: direct
- AT5G02450, Ribosomal protein L36e family protein: direct
- AT5G02460, Dof-type zinc finger DNA-binding family protein: direct
- AT5G02530, RNA-binding (RRM/RBD/RNP motifs) family protein: direct
- AT5G02540, NAD(P)-binding Rossmann-fold superfamily protein: direct
- AT5G02811: direct
- AT5G02815, tRNA-Ser: direct
- AT5G02960, Ribosomal protein S12/S23 family protein: direct
- AT5G02970, alpha/beta-Hydrolases superfamily protein: direct
- iqd2 (AT5G03040), IQ-domain 2: direct
- AT5G03050, knotted 1-binding protein: direct
- DIP2 (AT5G03210), E3 ubiquitin-protein ligase: direct
- AT5G03220, Mediator complex, subunit Med7: direct
- AT5G03380, Heavy metal transport/detoxification superfamily protein: direct
- AT5G03390, hypothetical protein (DUF295): direct
- RABC2A (AT5G03530), RAB GTPase homolog C2A: direct
- EXO70A1 (AT5G03540), exocyst subunit exo70 family protein A1: direct
- AT5G03660, transcriptional activator (DUF662): direct
- FBA4 (AT5G03690), Aldolase superfamily protein: direct
- AT5G03700, D-mannose binding lectin protein with Apple-like carbohydrate-binding domain-containing protein: direct
- AT5G03705, tRNA-Leu: direct
- AT5G03710, replication factor C large subunit: direct
- AT5G03830, CDK inhibitor P21 binding protein: direct
- TFL1 (AT5G03840), PEBP (phosphatidylethanolamine-binding protein) family protein: direct
- PKS4 (AT5G04190), phytochrome kinase substrate 4: direct
- SYTC (AT5G04220), Calcium-dependent lipid-binding (CaLB domain) family protein: direct
- PAL3 (AT5G04230), phenyl alanine ammonia-lyase 3: direct
- AT5G04235, pseudo: direct
- AT5G04238, uncharacterized protein: direct
- WCRKC2 (AT5G04260), WCRKC thioredoxin 2: direct
- AT5G04267, uncharacterized protein: direct
- SIM (AT5G04470), cyclin-dependent protein kinase inhibitor: direct
- AT5G04480, UDP-Glycosyltransferase superfamily protein: direct
- AT5G04690, Ankyrin repeat family protein: direct
- AT5G04700, Ankyrin repeat family protein: direct
- CAT6 (AT5G04770), cationic amino acid transporter 6: direct
- AT5G04780, Pentatricopeptide repeat (PPR) superfamily protein: direct
- AT5G05090, Homeodomain-like superfamily protein: direct
- AT5G05100, Single-stranded nucleic acid binding R3H protein: direct
- AT5G05110, Cystatin/monellin family protein: direct
- AT5G05113, uncharacterized protein: direct
- CEV1 (AT5G05170), Cellulose synthase family protein: direct
- AT5G05180, myosin heavy chain, striated protein: direct
- AT5G05282: direct
- AT5G05435, ncRNA: direct
- AT5G05450, P-loop containing nucleoside triphosphate hydrolases superfamily protein: direct
- ATL43 (AT5G05810), RING/U-box superfamily protein: direct
- AT5G05820, Nucleotide-sugar transporter family protein: direct
- AT5G05965, cell wall RBR3-like protein: direct
- NEDD1 (AT5G05970), Transducin/WD40 repeat-like superfamily protein: direct
- NUDX27 (AT5G06340), nudix hydrolase homolog 27: direct
- AT5G06350, ARM repeat superfamily protein: direct
- AT5G06700, trichome birefringence-like protein (DUF828): direct
- HAT14 (AT5G06710), homeobox leucine zipper protein: direct
- FTIP1 (AT5G06850), C2 calcium/lipid-binding plant phosphoribosyltransferase family protein: direct
- PGIP1 (AT5G06860), polygalacturonase inhibiting protein 1: direct
- AT5G06865, ncRNA: direct
- EMS1 (AT5G07280), Leucine-rich repeat transmembrane protein kinase: direct
- ML4 (AT5G07290), MEI2-like 4: direct
- GDH2 (AT5G07440), glutamate dehydrogenase 2: direct
- AT5G07675, tRNA-Ala: direct
- AT5G07760, formin homology 2 domain-containing protein / FH2 domain-containing protein: direct
- AT5G07980, dentin sialophosphoprotein-like protein: direct
- TT7 (AT5G07990), Cytochrome P450 superfamily protein: direct
- MIR162a (AT5G08185), ncRNA: direct
- NF-YB12 (AT5G08190), nuclear factor Y, subunit B12: direct
- TCP11 (AT5G08330), TCP family transcription factor: direct
- ATSTE14B (AT5G08335), Isoprenylcysteine carboxyl methyltransferase (ICMT) family: direct
- AT5G08340, Nucleotidylyl transferase superfamily protein: direct
- AT5G08350, GRAM domain-containing protein / ABA-responsive protein-like protein: direct
- AT5G08450, zinc finger CCCH domain protein: direct
- NDC1 (AT5G08740), NAD(P)H dehydrogenase C1: direct
- AT5G08750, RING/FYVE/PHD zinc finger superfamily protein: direct
- AT5G09450, Tetratricopeptide repeat (TPR)-like superfamily protein: direct
- AT5G09460, transcription factor bHLH143: direct
- DIC3 (AT5G09470), dicarboxylate carrier 3: direct
- AT5G09620, Octicosapeptide/Phox/Bem1p family protein: direct
- AT5G09630, LisH/CRA/RING-U-box domains-containing protein: direct
- IDL3 (AT5G09805), inflorescence deficient in abscission (IDA)-like 3: direct
- ACT7 (AT5G09810), actin 7: direct
- AT5G10010, myosin-H heavy protein: direct
- AT5G10020, Leucine-rich receptor-like protein kinase family protein: direct
- SULTR2;1 (AT5G10180), slufate transporter 2;1: direct
- AT5G10190, Major facilitator superfamily protein: direct
- AT5G10310, EPIDERMAL PATTERNING FACTOR-like protein: direct
- AT5G10320, ATP synthase subunit B: direct
- AIL6 (AT5G10510), AINTEGUMENTA-like 6: direct
- AT5G10760, Eukaryotic aspartyl protease family protein: direct
- CBSX3 (AT5G10860), Cystathionine beta-synthase (CBS) family protein: direct
- CM2 (AT5G10870), chorismate mutase 2: direct
- AT5G10980, Histone superfamily protein: direct
- AT5G10990, SAUR-like auxin-responsive protein family: direct
- AT5G11000, hypothetical protein (DUF868): direct
- TRS120 (AT5G11040): direct
- MYB64 (AT5G11050), myb domain protein 64: direct
- GLR2.6 (AT5G11180), glutamate receptor 2.6: direct
- SHN2 (AT5G11190), Integrase-type DNA-binding superfamily protein: direct
- AT5G11310, Pentatricopeptide repeat (PPR) superfamily protein: direct
- YUC4 (AT5G11320), Flavin-binding monooxygenase family protein: direct
- AT5G11325, tRNA-Gly: direct
- AT5G11330, FAD/NAD(P)-binding oxidoreductase family protein: direct
- AT5G11416, uncharacterized protein: direct
- AT5G11420, transmembrane protein, putative (Protein of unknown function, DUF642): direct
- AT5G11425, uncharacterized protein: direct
- NADP-ME2 (AT5G11670), NADP-malic enzyme 2: direct
- AT5G11680, classical AGP protein: direct
- TIM17-3 (AT5G11690), translocase inner membrane subunit 17-3: direct
- AT5G11730, Core-2/I-branching beta-1,6-N-acetylglucosaminyltransferase family protein: direct
- AGP15 (AT5G11740), arabinogalactan protein 15: direct
- AT5G11750, Ribosomal protein L19 family protein: direct
- AT5G11780, SNF2 domain protein: direct
- NDL2 (AT5G11790), N-MYC downregulated-like 2: direct
- AT5G11880, Pyridoxal-dependent decarboxylase family protein: direct
- EMB3135 (AT5G11890), harpin-induced protein: direct
- AT5G11900, Translation initiation factor SUI1 family protein: direct
- AT5G11930, Thioredoxin superfamily protein: direct
- AT5G12010, nuclease: direct
- HSP17.6II (AT5G12020), 17.6 kDa class II heat shock protein: direct
- MSL10 (AT5G12080), mechanosensitive channel of small conductance-like 10: direct
- AT5G12085, pseudo: direct
- AT5G12120, Ubiquitin-associated/translation elongation factor EF1B protein: direct
- PDE149 (AT5G12130), integral membrane TerC family protein: direct
- TUB6 (AT5G12250), beta-6 tubulin: direct
- AT5G12260, transferring glycosyl group transferase: direct
- TPR16 (AT5G12430), Heat shock protein DnaJ with tetratricopeptide repeat-containing protein: direct
- AT5G12440, CCCH-type zinc fingerfamily protein with RNA-binding domain-containing protein: direct
- AT5G12900, DNA double-strand break repair RAD50 ATPase: direct
- AT5G12910, Histone superfamily protein: direct
- G6PD2 (AT5G13110), glucose-6-phosphate dehydrogenase 2: direct
- Pnsl5 (AT5G13120), cyclophilin 20-2: direct
- PBS1 (AT5G13160), Protein kinase superfamily protein: direct
- GILP (AT5G13190), GSH-induced LITAF domain protein: direct
- CRN (AT5G13290), Protein kinase superfamily protein: direct
- SFC (AT5G13300), ARF GTPase-activating protein: direct
- AT5G13430, Ubiquinol-cytochrome C reductase iron-sulfur subunit: direct
- AT5G13440, Ubiquinol-cytochrome C reductase iron-sulfur subunit: direct
- ATP5 (AT5G13450), delta subunit of Mt ATP synthase: direct
- GUN5 (AT5G13630), magnesium-chelatase subunit chlH, chloroplast, putative / Mg-protoporphyrin IX chelatase, putative (CHLH): direct
- PDAT (AT5G13640), phospholipid:diacylglycerol acyltransferase: direct
- AT5G13830, FtsJ-like methyltransferase family protein: direct
- FZR3 (AT5G13840), FIZZY-related 3: direct
- AT5G13845, tRNA-Lys: direct
- IMD1 (AT5G14200), isopropylmalate dehydrogenase 1: direct
- AT5G14210, Leucine-rich repeat protein kinase family protein: direct
- HEMG2 (AT5G14220), Flavin containing amine oxidoreductase family: direct
- AT5G14260, Rubisco methyltransferase family protein: direct
- BET9 (AT5G14270), bromodomain and extraterminal domain protein 9: direct
- AT5G14280, DNA-binding storekeeper-like protein: direct
- AT5G14290, Mitochondrial ribosomal protein L37: direct
- AT5G14330, uncharacterized protein: direct
- MYB40 (AT5G14340), myb domain protein 40: direct
- AO (AT5G14760), L-aspartate oxidase: direct
- AT5G15060, Lateral organ boundaries (LOB) domain family protein: direct
- AT5G15070, Phosphoglycerate mutase-like family protein: direct
- AT5G15140, Galactose mutarotase-like superfamily protein: direct
- BNQ2 (AT5G15160), BANQUO 2: direct
- TDP1 (AT5G15170), tyrosyl-DNA phosphodiesterase-like protein: direct
- AT5G15175, tRNA-Val: direct
- AT5G15220, Ribosomal protein L27 family protein: direct
- GASA4 (AT5G15230), GAST1 protein homolog 4: direct
- AT5G15320, ATP synthase E chain: direct
- SPX4 (AT5G15330), SPX domain-containing protein 4: direct
- AT5G15400, U-box domain-containing protein: direct
- DND1 (AT5G15410), Cyclic nucleotide-regulated ion channel family protein: direct
- AT5G15420, uncharacterized protein: direct
- RTFL18 (AT5G16023), ROTUNDIFOLIA like 18: direct
- AT5G16030, mental retardation GTPase activating protein: direct
- KAN (AT5G16560), Homeodomain-like superfamily protein: direct
- AT5G16567: direct
- GLN1;4 (AT5G16570), glutamine synthetase 1;4: direct
- AT5G17070, serine/threonine-protein phosphatase 4 regulatory subunit-like protein: direct
- AT5G17073: direct
- AT5G17080, Cysteine proteinases superfamily protein: direct
- EMB1241 (AT5G17710), Co-chaperone GrpE family protein: direct
- VAR3 (AT5G17790), zinc finger (Ran-binding) family protein: direct
- AT5G17795: direct
- MYB56 (AT5G17800), myb domain protein 56: direct
- AT5G17850, Sodium/calcium exchanger family protein: direct
- CAX7 (AT5G17860), calcium exchanger 7: direct
- AT5G17980, C2 calcium/lipid-binding plant phosphoribosyltransferase family protein: direct
